# CANX
Organism: Homo sapiens

Complexes listed under this subunit:
- Cd3g-Cd3e-Cd247-Canx complex: CLGN, CD3E, CD3G, CD247, CANX [Compleat; PMID 9218590]